# MYCL
Type: protein
Organism: Homo sapiens
Identifier: P12524
Protein name: Protein L-Myc

Targets:
- MYCL up-regulates Differentiation (phenotype) (indirect). PMID 7882978
- MYCL up-regulates Proliferation (phenotype) (indirect). PMID 27546534